2-(4-(biphenyl-4-sulfonyl)-piperazin-1-yl)-6,7-dipropoxyquinazolin-4-yl-amine
Homo sapiens, Comparative Toxicogenomics Database, MeSH C525921

2-(4-(biphenyl-4-sulfonyl)-piperazin-1-yl)-6,7-dipropoxyquinazolin-4-yl-amine results in decreased expression of mRNA:
- CLDN11, FN1, IGFBP3, ITGA6, SNAI1, THBS1, TLN1 (PMID 24497940)
- CDH2, SNAI2, VIM (PMID 29108245)

2-(4-(biphenyl-4-sulfonyl)-piperazin-1-yl)-6,7-dipropoxyquinazolin-4-yl-amine results in decreased expression of protein:
- CDH2, IGFBP3, VIM, ZEB1 (PMID 29108245)

2-(4-(biphenyl-4-sulfonyl)-piperazin-1-yl)-6,7-dipropoxyquinazolin-4-yl-amine results in increased expression of mRNA:
- CDH1 (PMID 29108245)

Interactions in context:
- TLN1 protein inhibits the reaction [2-(4-(biphenyl-4-sulfonyl)-piperazin-1-yl)-6,7-dipropoxyquinazolin-4-yl-amine results in increased expression of CDH1 mRNA] (PMID 29108245)
- TLN1 protein inhibits the reaction [2-(4-(biphenyl-4-sulfonyl)-piperazin-1-yl)-6,7-dipropoxyquinazolin-4-yl-amine results in decreased expression of CDH2 mRNA] (PMID 29108245)
- TLN1 protein inhibits the reaction [2-(4-(biphenyl-4-sulfonyl)-piperazin-1-yl)-6,7-dipropoxyquinazolin-4-yl-amine results in decreased expression of CDH2 protein] (PMID 29108245)
- TGFBR2 protein inhibits the reaction [2-(4-(biphenyl-4-sulfonyl)-piperazin-1-yl)-6,7-dipropoxyquinazolin-4-yl-amine results in decreased expression of IGFBP3 mRNA] (PMID 29108245)
- TGFBR2 protein inhibits the reaction [2-(4-(biphenyl-4-sulfonyl)-piperazin-1-yl)-6,7-dipropoxyquinazolin-4-yl-amine results in decreased expression of IGFBP3 protein] (PMID 29108245)
- TLN1 protein inhibits the reaction [2-(4-(biphenyl-4-sulfonyl)-piperazin-1-yl)-6,7-dipropoxyquinazolin-4-yl-amine results in decreased expression of SNAI2 mRNA] (PMID 29108245)
- TLN1 protein inhibits the reaction [2-(4-(biphenyl-4-sulfonyl)-piperazin-1-yl)-6,7-dipropoxyquinazolin-4-yl-amine results in decreased expression of VIM mRNA] (PMID 29108245)
- TLN1 protein inhibits the reaction [2-(4-(biphenyl-4-sulfonyl)-piperazin-1-yl)-6,7-dipropoxyquinazolin-4-yl-amine results in decreased expression of VIM protein] (PMID 29108245)

Effects on cell and tissue processes:
- 2-(4-(biphenyl-4-sulfonyl)-piperazin-1-yl)-6,7-dipropoxyquinazolin-4-yl-amine results in increased cell death, in Prostate, Cell Line, Tumor (PMID 29108245)
- TGFBR2 protein affects the reaction [2-(4-(biphenyl-4-sulfonyl)-piperazin-1-yl)-6,7-dipropoxyquinazolin-4-yl-amine results in increased cell death], in Prostate, Cell Line, Tumor (PMID 29108245)
- TLN1 protein inhibits the reaction [2-(4-(biphenyl-4-sulfonyl)-piperazin-1-yl)-6,7-dipropoxyquinazolin-4-yl-amine results in increased cell death], in Prostate, Cell Line, Tumor (PMID 29108245)
- 2-(4-(biphenyl-4-sulfonyl)-piperazin-1-yl)-6,7-dipropoxyquinazolin-4-yl-amine results in decreased cell population proliferation, in Prostate, Cell Line, Tumor (PMID 29108245)
- TGFBR2 protein affects the reaction [2-(4-(biphenyl-4-sulfonyl)-piperazin-1-yl)-6,7-dipropoxyquinazolin-4-yl-amine results in decreased cell population proliferation], in Prostate, Cell Line, Tumor (PMID 29108245)
- TLN1 protein inhibits the reaction [2-(4-(biphenyl-4-sulfonyl)-piperazin-1-yl)-6,7-dipropoxyquinazolin-4-yl-amine results in decreased cell population proliferation], in Prostate, Cell Line, Tumor (PMID 29108245)
- 2-(4-(biphenyl-4-sulfonyl)-piperazin-1-yl)-6,7-dipropoxyquinazolin-4-yl-amine results in increased negative regulation of cell-matrix adhesion, in Prostate, Cell Line, Tumor (PMID 24497940)
- ILK affects the reaction [2-(4-(biphenyl-4-sulfonyl)-piperazin-1-yl)-6,7-dipropoxyquinazolin-4-yl-amine results in increased negative regulation of cell-matrix adhesion], in Prostate, Cell Line, Tumor (PMID 24497940)
- TLN1 affects the reaction [2-(4-(biphenyl-4-sulfonyl)-piperazin-1-yl)-6,7-dipropoxyquinazolin-4-yl-amine results in increased negative regulation of cell-matrix adhesion], in Prostate, Cell Line, Tumor (PMID 24497940)
- 2-(4-(biphenyl-4-sulfonyl)-piperazin-1-yl)-6,7-dipropoxyquinazolin-4-yl-amine results in increased negative regulation of cell migration, in Prostate, Cell Line, Tumor (PMID 24497940)
- ILK affects the reaction [2-(4-(biphenyl-4-sulfonyl)-piperazin-1-yl)-6,7-dipropoxyquinazolin-4-yl-amine results in increased negative regulation of cell migration], in Prostate, Cell Line, Tumor (PMID 24497940)
- TLN1 affects the reaction [2-(4-(biphenyl-4-sulfonyl)-piperazin-1-yl)-6,7-dipropoxyquinazolin-4-yl-amine results in increased negative regulation of cell migration], in Prostate, Cell Line, Tumor (PMID 24497940)
- 2-(4-(biphenyl-4-sulfonyl)-piperazin-1-yl)-6,7-dipropoxyquinazolin-4-yl-amine results in increased negative regulation of focal adhesion assembly, in Prostate, Cell Line, Tumor (PMID 24497940)
- 2-(4-(biphenyl-4-sulfonyl)-piperazin-1-yl)-6,7-dipropoxyquinazolin-4-yl-amine results in increased positive regulation of anoikis, in Prostate, Cell Line, Tumor (PMID 24497940)
- ILK affects the reaction [2-(4-(biphenyl-4-sulfonyl)-piperazin-1-yl)-6,7-dipropoxyquinazolin-4-yl-amine results in increased positive regulation of anoikis], in Prostate, Cell Line, Tumor (PMID 24497940)
- TLN1 affects the reaction [2-(4-(biphenyl-4-sulfonyl)-piperazin-1-yl)-6,7-dipropoxyquinazolin-4-yl-amine results in increased positive regulation of anoikis], in Prostate, Cell Line, Tumor (PMID 24497940)
